Reaction: NADP+ + 2-Propen-1-ol <-> H+ + NADPH + Acrolein (SABIO-RK)

Arabidopsis thaliana: With NAD(+) or NADP(+) as acceptor (EC 1.1.1), AKR4C9 (Q0PGJ6). Source: NADPH-dependent reductases involved in the detoxification of reactive carbonyls in plants (PMID 21169366).
  NADPH + H+ + Acrolein => NADP+ + 2-Propen-1-ol; rate law Michaelis-Menten; recombinant; pH 7; kcat/Km(Acrolein) 2540 M^-1 s^-1, Km(Acrolein) 0.0026 M, concentration(NADPH) 0.0001 M, kcat 6.6 s^-1